# mdh

Organism: Escherichia coli K-12 MG1655
Source: RegulonDB 14.5
Location: 3383330-3384268, reverse strand
Promoter sequences: the transcription start is the capital letter

Genes in order:
1. mdh (b3236): malate dehydrogenase

Transcription units:
- mdh, from promoter mdhp2, start -202 from mdh, sequence aaattaattgttatcaaattgatgttgttttggctgaacggtagggtatattgtcaccacCtgttggaatgttgcgctaat; activated by DpiA-phosphorylated. Unrated evidence, PMID 18997424, 31271063, 23274360, 21272324.
- mdh, from promoter mdhp1 (sigma70), start -45 from mdh, sequence ctacacattcttgagatgtggtcattgtaaacggcaattttgtggattaaggtcgcggcaGcggagcaacatatcttagtt; activated by DpiA-phosphorylated, CRP-cyclic-AMP; repressed by phosphorylatedBtsR, FlhDC, ArcA-phosphorylated. Weak evidence, PMID 2201868, 31271063, 23274360, 21272324.
